A KEGG ortholog group

Pathways
  Notch signaling pathway (map04330)
  Th1 and Th2 cell differentiation (map04658)
  Human papillomavirus infection (map05165)

Diseases
  Salivary gland cancer (H01508)

The ortholog described above: mastermind
KEGG ortholog K06061
Symbol: MAML

Genes in model organisms
  Homo sapiens (human): MAML3, MAML2, MAML1
  Mus musculus (house mouse): Maml1, Maml2, Maml3
  Drosophila melanogaster (fruit fly): mam
  Rattus norvegicus (rat): Maml1, Maml3, Maml2
  Danio rerio (zebrafish): maml2, maml3, maml1

References
  Wu L et al. MAML1, a human homologue of Drosophila mastermind, is a transcriptional co-activator for NOTCH receptors. Nat Genet 26:484-9 (2000) PMID:11101851
